Pathway: glutathione biosynthesis
Organism: Photorhabdus laumondii subsp. laumondii (strain DSM 15139 / CIP 105565 / TT01) (Photorhabdus luminescens subsp. laumondii)

Class: Sulfur metabolism

Sub-pathway: glutathione from L-cysteine and L-glutamate
Step 1 of 2: Glutamate--cysteine ligase, gene gshA (plu1252), UniProt Q7N7A4, EC 6.3.2.2
  L-cysteine + L-glutamate + ATP = gamma-L-glutamyl-L-cysteine + ADP + phosphate + H(+) [RHEA:13285]
  Evidence for the pathway: by sequence model
Step 2 of 2: Glutathione synthetase, gene gshB (plu1184), UniProt Q7M7H8, EC 6.3.2.3
  gamma-L-glutamyl-L-cysteine + glycine + ATP = glutathione + ADP + phosphate + H(+) [RHEA:13557]
  Cofactors: Mg(2+), Mn(2+)
  Evidence for the pathway: by sequence model
